A lipid-related gene of Homo sapiens (LIPID MAPS Proteome Database).

EC Number: 3.1.1.-
Similarity: Belongs to the AB hydrolase superfamily. Lipase family.
GO function: hydrolase activity, acting on ester bonds (IEA)
GO process: lipid catabolic process (IEA)
Domains: Alpha/Beta hydrolase fold; Alpha/beta hydrolase fold-1; Lipase, eukaryotic; Partial AB-hydrolase lipase domain

This is LIPJ, lipase, family member J (Homo sapiens).